CellML model, repository ModelEngineering/ExplorerSB: Ionic current model of a hypoglossal motoneuron

Publication: PMID 15653786

This CellML model is known to run in both OpenCell and COR and the units have been checked and are consistent. The model recreates the published results.
ABSTRACT: We have developed a single-compartment, electrophysiological, hypoglossal motoneuron (HM) model based primarily on experimental data from neonatal rat HMs. The model is able to reproduce the fine features of the HM action potential: the fast afterhyperpolarization, the afterdepolarization, and the medium-duration afterhyperpolarization (mAHP). The model also reproduces the repetitive firing properties seen in neonatal HMs and replicates the neuron's response to pharmacological experiments. The model was used to study the role of specific ionic currents in HM firing and how variations in the densities of these currents may account for age-dependent changes in excitability seen in HMs. By varying the density of a fast inactivating calcium current, the model alternates between accelerating and adapting firing patterns. Modeling the age-dependent increase in H current density accounts for the decrease in mAHP duration observed experimentally, but does not fully account for the decrease in input resistance. An increase in the density of the voltage-dependent potassium currents and the H current is required to account for the decrease in input resistance. These changes also account for the age-dependent decrease in action potential duration.
The original paper reference is cited below:
Ionic current model of a hypoglossal motoneuron, Robert J. Butera, Jr., Liston K. Purvis, 2005, Journal of Neurophysiology, 93, 723-733. PubMed ID: 15653786

Component membrane
  values: V = -71.847 millivolt, C = 0.04 uF
  d(V)/dtime = (-(i_Na + i_NaP + i_K + i_leak + i_T + i_N + i_P + i_SK + i_A + i_H) + i_app) / C
Component sodium_current
  values: g_Na = 0.7 uS, E_Na = 60 millivolt
  i_Na = g_Na * m^3 * h * (V - E_Na)
Component sodium_current_h_gate
  values: h = 0.981, theta_h = 44.1 millivolt, sigma_h = 7 millivolt, theta_1 = 35 millivolt, sigma_1 = 4 millivolt, sigma_2 = 25 millivolt
  tau_h = 3.5 / (exp((V + theta_1) / sigma_1) + exp((-(V + theta_1)) / sigma_2)) + 1
  h_infinity = 1 / (1 + exp((V + theta_h) / sigma_h))
  d(h)/dtime = (h_infinity - h) / tau_h
Component sodium_current_m_gate
  values: m = 0.015, theta_m = 36 millivolt, sigma_m = 8.5 millivolt, tau_m = 0.1 millisecond
  m_infinity = 1 / (1 + exp((V + theta_m) / (-sigma_m)))
  d(m)/dtime = (m_infinity - m) / tau_m
Component persistent_sodium_current
  values: g_NaP = 0.05 uS
  i_NaP = g_NaP * m * h * (V - E_Na)
Component persistent_sodium_current_h_gate
  values: h = 0.797, theta_h = 65 millivolt, sigma_h = 5 millivolt, tau_h = 150 millisecond
  h_infinity = 1 / (1 + exp((V + theta_h) / sigma_h))
  d(h)/dtime = (h_infinity - h) / tau_h
Component persistent_sodium_current_m_gate
  values: m = 0.002, theta_m = 47.1 millivolt, sigma_m = 4.1 millivolt, tau_m = 0.1 millisecond
  m_infinity = 1 / (1 + exp((-(V + theta_m)) / sigma_m))
  d(m)/dtime = (m_infinity - m) / tau_m
Component delayed_rectifier_current
  values: g_K = 1.3 uS, E_K = -80 millivolt
  i_K = g_K * n^4 * (V - E_K)
Component delayed_rectifier_current_n_gate
  values: n = 0.158, theta_n = 30 millivolt, sigma_n = 25 millivolt, theta_1 = 30 millivolt, sigma_1 = 40 millivolt, sigma_2 = 50 millivolt
  tau_n = 2.5 / (exp((V + theta_1) / sigma_1) + exp((-(V + theta_1)) / sigma_2)) + 0.01
  n_infinity = 1 / (1 + exp((-(V + theta_n)) / sigma_n))
  d(n)/dtime = (n_infinity - n) / tau_n
Component leak_current
  values: g_leak = 0.005 uS, E_leak = -50 millivolt
  i_leak = g_leak * (V - E_leak)
Component LVA_calcium_current
  values: g_T = 0.1 uS, E_Ca = 40 millivolt
  i_T = g_T * m * h * (V - E_Ca)
Component LVA_calcium_current_m_gate
  values: m = 0.001, theta_m = 38 millivolt, sigma_m = 5 millivolt, theta_1 = 28 millivolt, sigma_1 = 25 millivolt, sigma_2 = 70 millivolt
  tau_m = 5 / (exp((V + theta_1) / sigma_1) + exp((-(V + theta_1)) / sigma_2)) + 2
  m_infinity = 1 / (1 + exp((-(V + theta_m)) / sigma_m))
  d(m)/dtime = (m_infinity - m) / tau_m
Component LVA_calcium_current_h_gate
  values: h = 0.562, theta_h = 70.1 millivolt, sigma_h = 7 millivolt, theta_1 = 70 millivolt, sigma_1 = 65 millivolt
  tau_h = 20 / (exp((V + theta_1) / sigma_1) + exp((-(V + theta_1)) / sigma_1)) + 1
  h_infinity = 1 / (1 + exp((V + theta_h) / sigma_h))
  d(h)/dtime = (h_infinity - h) / tau_h
Component N_HVA_calcium_current
  values: g_N = 0.05 uS
  i_N = g_N * m * h * (V - E_Ca)
Component N_HVA_calcium_current_m_gate
  values: m = 0.001, theta_m = 30 millivolt, sigma_m = 6 millivolt, tau_m = 5 millisecond
  m_infinity = 1 / (1 + exp((-(V + theta_m)) / sigma_m))
  d(m)/dtime = (m_infinity - m) / tau_m
Component N_HVA_calcium_current_h_gate
  values: h = 0.649, theta_h = 70 millivolt, sigma_h = 3 millivolt, tau_h = 25 millisecond
  h_infinity = 1 / (1 + exp((V + theta_h) / sigma_h))
  d(h)/dtime = (h_infinity - h) / tau_h
Component P_HVA_calcium_current
  values: g_P = 0.05 uS
  i_P = g_P * m * (V - E_Ca)
Component P_HVA_calcium_current_m_gate
  values: m = 0, theta_m = 17 millivolt, sigma_m = 3 millivolt, tau_m = 10 millisecond
  m_infinity = 1 / (1 + exp((-(V + theta_m)) / sigma_m))
  d(m)/dtime = (m_infinity - m) / tau_m
Component calcium_dependent_potassium_current
  values: g_SK = 0.3 uS
  i_SK = g_SK * z^2 * (V - E_K)
Component calcium_dependent_potassium_current_z_gate
  values: z = 0, K1 = -500 uM per nanocoulomb, K2 = 0.04 per ms, Ca_conc = 0.0604 uM, tau_z = 1 millisecond
  d(Ca_conc)/dtime = 1 / 1000 * K1 * (i_T + i_N + i_P) - K2 * Ca_conc
  z_infinity = 1 / (1 + (0.003 / Ca_conc)^2)
  d(z)/dtime = (z_infinity - z) / tau_z
Component fast_transient_potassium_current
  values: g_A = 1 uS
  i_A = g_A * m * h * (V - E_K)
Component fast_transient_potassium_current_m_gate
  values: m = 0.057, theta_m = 27 millivolt, sigma_m = 16 millivolt, theta_1 = 40 millivolt, theta_2 = 74 millivolt, sigma_1 = 5 millivolt, sigma_2 = 7.5 millivolt
  tau_m = 1 / (exp((V + theta_1) / sigma_1) + exp((-(V + theta_2)) / sigma_2)) + 0.37
  m_infinity = 1 / (1 + exp((-(V + theta_m)) / sigma_m))
  d(m)/dtime = (m_infinity - m) / tau_m
Component fast_transient_potassium_current_h_gate
  values: h = 0.287, theta_h = 80 millivolt, sigma_h = 11 millivolt, tau_h = 20 millisecond
  h_infinity = 1 / (1 + exp((V + theta_h) / sigma_h))
  d(h)/dtime = (h_infinity - h) / tau_h
Component hyperpolarization_activated_current
  values: g_H = 0.005 uS, E_H = -38.8 millivolt
  i_H = g_H * m * (V - E_H)
Component hyperpolarization_activated_current_m_gate
  values: m = 0.182, theta_m = 79.8 millivolt, sigma_m = 5.3 millivolt, theta_1 = 70 millivolt, sigma_1 = 11 millivolt
  tau_m = 1 / (exp((V + theta_1) / sigma_1) + exp((-(V + theta_1)) / sigma_1)) + 50
  m_infinity = 1 / (1 + exp((V + theta_m) / sigma_m))
  d(m)/dtime = (m_infinity - m) / tau_m
Component stimulus_protocol
  values: i_stimStart = 10 millisecond, i_stimEnd = 11 millisecond, i_stimAmplitude = 10 nanoA
  i_app = {i_stimAmplitude if time >= i_stimStart and time <= i_stimEnd; otherwise 0}